Organism: Homo sapiens
Source: CORUM
Cell line: HeLa cells, adult human brain cDNA expressed in COS-1 cells
Purification: two hybrid; pull down; confocal microscopy
Reference: PMID 17329248

Subunits (2):
- AIP (AHR interacting HSP90 co-chaperone): AH receptor-interacting protein
- PDE2A (phosphodiesterase 2A): cGMP-dependent 3',5'-cyclic phosphodiesterase

Complex: AIP-PDE2A complex
Phosphodiesterase PDE2A forms a complex with the co-chaperone XAP2 (also known as ARA9 or AIP), a member of the immunophilin protein family, and regulates nuclear translocation of the aryl hydrocarbon receptor (PMID: 17329248).
Synonyms: PDE2A-XAP2 complex
Functions: 3',5'-cyclic-nucleotide phosphodiesterase activity; aryl hydrocarbon receptor binding; aryl hydrocarbon receptor complex; import into nucleus
Disease: Mutations in the XAP2 gene are known to predispose to pituitary adenoma formation (PMID: 17329248).
Drugs: Dipyridamole, an antiplatelet drug, has been shown to synergize with statins to induce cancer cell-specific apoptosis (PMID: 32749766). It inhibited human PDE2A experimentally in a nonselective way with lower potency, but PDP was found to be the most potent PDE2A inhibitor (PMID: 19049345).
